Organism: Homo sapiens
Location: Multi-pass membrane protein; Apical cell membrane
General function: Involved in ammonium transmembrane transporter activity
Specific function: Functions as an electroneutral and bidirectional ammonium transporter. May regulate transepithelial ammonia secretion.
Domains: Ammonium_transp (PF00909)

## Associated metabolites
Ammonia

## Gene Ontology
Biological process: regulation of pH; epithelial cell differentiation; amine transport; transepithelial ammonium transport; cellular ion homeostasis
Cellular component: cytoplasmic vesicle; basolateral plasma membrane; apical plasma membrane; integral to plasma membrane
Component: cell part; membrane
Function: substrate-specific transmembrane transporter activity; transporter activity; ammonium transmembrane transporter activity; organic cation transmembrane transporter activity; transmembrane transporter activity; ion transmembrane transporter activity; cation transmembrane transporter activity
Molecular function: ammonium transmembrane transporter activity; ankyrin binding; ammonia transmembrane transporter activity
Process: transmembrane transport; establishment of localization; transport

## References
PMID 15489334, PMID 11062476, PMID 10852913, PMID 12204676, PMID 14761968, PMID 15929723, PMID 16477434, PMID 16580862

Protein: Ammonium transporter Rh type C (gene RHCG, UniProt Q9UBD6, HMDBP10834, locus 15q25); also called Rh family type C glycoprotein, Rh glycoprotein kidney, Rh type C glycoprotein, Rhesus blood group family type C glycoprotein, Tumor-related protein DRC2